Sept2, septin 2 (Rattus norvegicus)
===================================

Lipid-related gene in the LIPID MAPS Proteome Database (LMP012897). Gene ID 117515. UniProt Q91Y81.

Synonyms: Nedd5; Vesp11;
Alternate names: septin-2; vascular endothelial cell specific protein 11;
Map Location: 9q36
Summary: associates with complex required for neurite outgrowth in neuroendocrine cells and is involved in polarized neurite outgrowth [RGD, Feb 2006]
Function: Filament-forming cytoskeletal GTPase. Required for normal organization of the actin cytoskeleton. Plays a role in the biogenesis of polarized columnar-shaped epithelium by maintaining polyglutamylated microtubules, thus facilitating efficient vesicle transport, and by impeding MAP4 binding to tubulin. Required for the progression through mitosis. Forms a scaffold at the midplane of the mitotic splindle required to maintain CENPE localization at kinetochores and consequently chromosome congression. During anaphase, may be required for chromosome segregation and spindle elongation. Plays a role in ciliogenesis and collective cell movements. In cilia, required for the integrity of the diffusion barrier at the base of the primary cilium that prevents diffusion of transmembrane proteins between the cilia and plasma membranes: probably acts by regulating the assembly of the tectonic-like complex (also named B9 complex) by localizing TMEM231 protein (By similarity)
Similarity: Belongs to the TRAFAC class TrmE-Era-EngA-EngB-Septin- like GTPase superfamily. Septin GTPase family
Similarity: Contains 1 septin-type G (guanine nucleotide-binding) domain
Subcellular Location: Cytoplasm . Cytoplasm, cytoskeleton . Cytoplasm, cytoskeleton, spindle {ECO:0000250}. Cleavage furrow . Midbody {ECO:0000250}. Cytoplasm, cell cortex . Cell projection, cilium membrane . Note=In metaphase cells, localized within the microtubule spindle. At the metaphase plate, in close apposition to the kinetochores of the congressed chromosomes. In cells undergoing cytokinesis, localized to the midbody, the ingressing cleavage furrow, and the central spindle. Localizes at the base of the cilia near the morphological distinction between the cilia and plasma membranes (By similarity)
Subunit: Septins polymerize into heterooligomeric protein complexes that form filaments, and associate with cellular membranes, actin filaments and microtubules. GTPase activity is required for filament formation. Septin filaments are assembled from asymmetrical heterotrimers, composed of SEPT2, SEPT6 and SEPT7 that associate head-to-head to form a hexameric unit. Interaction between SEPT2 and SEPT7 seems indirect. Interacts also with SEPT9 and SEPT5. Interaction with SEPT4 not detected. Interacts with MAP4 (By similarity)
KEGG pathways: Bacterial invasion of epithelial cells
GO function: enzyme regulator activity (IEA); GTPase activity (TAS); GTP binding (IEA)
GO process: cilium assembly (ISS); GTP catabolic process (TAS); mitotic nuclear division (IEA); neuron projection development (IMP); regulation of L-glutamate transport (IEA); regulation of protein localization (IEA); smoothened signaling pathway (ISS)
GO component: actin cytoskeleton (IEA); cell surface (IEA); ciliary membrane (ISS); ciliary transition zone (IEA); exocyst (IDA); extracellular vesicular exosome (IEA); nucleolus (IEA); perinuclear region of cytoplasm (IDA); septin complex (IEA); synapse (IEA)
Domains: Cell_div_GTP-bd; P-loop containing nucleoside triphosphate hydrolase; Septin; Septin2